Endocrine Disruptors
Gambusia holbrooki, Comparative Toxicogenomics Database, MeSH D052244

Endocrine Disruptors results in increased expression of mRNA:
- 11-BETA-HSD3, ACACA, ACP2, ARF4, ARL4D, BLMH, BMP2K, BMPR1B, BRD2, CASP3, CD9, CFH, CMA1, CSNK1D, CTSG, DGAT1, DSE, EFHC1, EHHADH, ENO1, EZH1, F8, FAM78AB, GDI1, GLIPR1, GPNMB, HBA1, HBB1, HDHD5, HIPK1, HISTH4, HMGB1B, HSD17B3, HSD3B7, KDELR2B, KIF2A, KLK8, KRI1, LGI1B, MRC1, MSMO1, MUSTN1, NDC80, NMT1, NP1L1, NPPB, PLPP3, POLR1H, PPP1R1C, PTGIS, RAD54L2, RFC5, RLN3A, RPS27L, S100A11, SFRP1, SHH, SLC11A1, SLC11A2, SLC27A2, SLC7A1, SMARCA5, SSU72, TAX1BP1B, TGM2, TINF2, TNS2, TRYP, USP15, YEATS4, ZNF235, ZP2 (PMID 25198161)

Endocrine Disruptors results in decreased expression of mRNA:
- ACAD8, ACE2, ACER1, ADK, AMACR, APOA4, APOC2, ATOH8, BMP5, CA7, CAMK2D1, COMT, CPTP, CRB3A, CSRNP1, CUEDC1B, CYP8B1, DAPK2B, DDIT4, DHB14, DNAI2, DNAJB9, DNM1, DNSL3, E2F3, EGLN1, EPHX2, GADL1, GALT, HPGD, ICAL, MAP2K4, MAPK1, MGLL, MPG, NDUFV2, NEIL1, PDCD5, PECR, PITPNC1, PIWI, PLD1, PLXDC1, PRKCA, PRKCZ, PRR15LB, RDH11, S22A2, SLC28A1, SPRYD4, TALDO1, TDG, TDP1, TFPI2, TMM27, TPI1, TSTD1 (PMID 25198161)

Effects on cell and tissue processes:
- Endocrine Disruptors results in increased androgen receptor signaling pathway, in Liver (PMID 25198161)
- Endocrine Disruptors results in increased progesterone receptor signaling pathway, in Liver (PMID 25198161)
